MNXR156199: CDP-ethanolamine: diacylglycerol ethanolamine phosphotransferase (22:6(4Z,7Z,10Z,13Z,16Z,19Z)/22:6(4Z,7Z,10Z,13Z,16Z,19Z))

Reaction: 1,2-Diacyl-sn-glycerol(22:6(4Z,7Z,10Z,13Z,16Z,19Z)/22:6(4Z,7Z,10Z,13Z,16Z,19Z)) + CDP-ethanolamine = Phosphatidylethanolamine(22:6(4Z,7Z,10Z,13Z,16Z,19Z)/22:6(4Z,7Z,10Z,13Z,16Z,19Z)) + CMP
Not balanced or not checked.

The same reaction in each source database:
- BiGG ETHAPT_DHA_DHA_c (CDP-ethanolamine: diacylglycerol ethanolamine phosphotransferase (22:6(4Z,7Z,10Z,13Z,16Z,19Z)/22:6(4Z,7Z,10Z,13Z,16Z,19Z))): CMP C9H12N3O8P + H+ + Phosphatidylethanolamine(22:6(4Z,7Z,10Z,13Z,16Z,19Z)/22:6(4Z,7Z,10Z,13Z,16Z,19Z)) = CDPethanolamine C11H19N4O11P2 + 1,2-Diacyl-sn-glycerol(22:6(4Z,7Z,10Z,13Z,16Z,19Z)/22:6(4Z,7Z,10Z,13Z,16Z,19Z))
